2-oxoisovalerate dehydrogenase

Organism: Homo sapiens
Cofactors: Pyridoxal 5'-phosphate

Subunits
2-oxoisovalerate dehydrogenase subunit alpha, mitochondrial (BCKDHA, UniProt P12694), EC 1.2.4.4. The branched-chain alpha-keto dehydrogenase complex catalyzes the overall conversion of alpha-keto acids to acyl-CoA and CO(2). It contains multiple copies of three enzymatic components: branched-chain alpha-keto acid decarboxylase (E1), lipoamide acyltransferase (E2) and lipoamide dehydrogenase (E3).
2-oxoisovalerate dehydrogenase subunit beta, mitochondrial (BCKDHB, UniProt P21953), EC 1.2.4.4. The branched-chain alpha-keto dehydrogenase complex catalyzes the overall conversion of alpha-keto acids to acyl-CoA and CO(2). It contains multiple copies of three enzymatic components: branched-chain alpha-keto acid decarboxylase (E1), lipoamide acyltransferase (E2) and lipoamide dehydrogenase (E3).

Reactions catalysed
α-Ketoisovaleric acid + Thiamine pyrophosphate => 2-Methyl-1-hydroxypropyl-ThPP  + Carbon dioxide
Ketoleucine + Thiamine pyrophosphate => 3-Methyl-1-hydroxybutyl-ThPP + Carbon dioxide
2-Methyl-3-ketovaleric acid + Thiamine pyrophosphate => 2-Methyl-1-hydroxypropyl-ThPP  + Carbon dioxide
3-Methyl-2-oxovaleric acid + Thiamine pyrophosphate => 2-Methyl-1-hydroxypropyl-ThPP  + Carbon dioxide